RHEA:57384: (13S,14R)-1,13-dihydroxy-N-methylcanadine 13-O-acetyltransferase

Enzyme classification: EC 2.3.1.285, (13S,14R)-1,13-dihydroxy-N-methylcanadine 13-O-acetyltransferase
Equation: (13S,14R)-1,13-dihydroxy-N-methylcanadine + acetyl-CoA = (13S,14R)-13-O-acetyl-1-hydroxy-N-methylcanadine + CoA
Left side:
- (13S,14R)-1,13-dihydroxy-N-methylcanadine: CHEBI:141639; formula C21H24NO6, charge 1; SMILES COc1ccc2c(c1OC)C[N+]1(C)CCc3cc4c(c(O)c3[C@@H]1[C@H]2O)OCO4
- acetyl-CoA [acetyl-CoA(4−)]: CHEBI:57288; formula C23H34N7O17P3S, charge -4; SMILES CC(=O)SCCNC(=O)CCNC(=O)[C@H](O)C(C)(C)COP(=O)([O-])OP(=O)([O-])OC[C@H]1O[C@@H](n2cnc3c(N)ncnc32)[C@H](O)[C@@H]1OP(=O)([O-])[O-]
Right side:
- (13S,14R)-13-O-acetyl-1-hydroxy-N-methylcanadine [(13S,14R)-1-hydroxy-13-O-acetyl-N-methylcanadine]: CHEBI:141640; formula C23H26NO7, charge 1; SMILES COc1ccc2c(c1OC)C[N+]1(C)CCc3cc4c(c(O)c3[C@@H]1[C@H]2OC(C)=O)OCO4
- CoA [coenzyme A(4−)]: CHEBI:57287; formula C21H32N7O16P3S, charge -4; SMILES CC(C)(COP(=O)([O-])OP(=O)([O-])OC[C@H]1O[C@@H](n2cnc3c(N)ncnc32)[C@H](O)[C@@H]1OP(=O)([O-])[O-])[C@@H](O)C(=O)NCCC(=O)NCCS
Reaction SMILES (left to right): [H][C@]12C3=C(\O)C4=C(\C=C/3CC[N+]1(C)CC1=C(C=CC(OC)=C1OC)[C@@H]2O)OCO4.CC(=O)SCCNC(=O)CCNC(=O)[C@H](O)C(C)(C)COP(=O)([O-])OP(=O)([O-])OC[C@H]1O[C@@H](N2C=NC3=C2N=CN=C3N)[C@H](O)[C@@H]1OP(=O)([O-])[O-]>>[H][C@]12C3=C(\O)C4=C(\C=C/3CC[N+]1(C)CC1=C(C=CC(OC)=C1OC)[C@@H]2OC(C)=O)OCO4.CC(C)(COP(=O)([O-])OP(=O)([O-])OC[C@H]1O[C@@H](N2C=NC3=C2N=CN=C3N)[C@H](O)[C@@H]1OP(=O)([O-])[O-])[C@@H](O)C(=O)NCCC(=O)NCCS
Status: approved, chemically balanced.
Cross-references: MetaCyc RXN-19905

Enzymes curated in Swiss-Prot (1 proteins, 1 organisms):
- Papaver somniferum (Opium poppy): AT1, (13S,14R)-1,13-dihydroxy-N-methylcanadine 13-O-acetyltransferase AT1 (I3PLR4; physiological direction left-to-right; experimental; PMID:25485687, PMID:27378283)

Literature: PMID:29610307, PMID:25485687
